MNXR114331: reaction in the MetaNetX namespace

Reaction: (S)-2-methyl-3-oxopropanoate (MNXM1105058) = (R)-2-methyl-3-oxopropanoate (MNXM13749)
Mass and charge balanced.
Compounds:
- (S)-2-methyl-3-oxopropanoate (MNXM1105058; chebi:62413), C4H5O3, charge -1, SMILES C[C@@H](C=O)C(=O)[O-]
- (R)-2-methyl-3-oxopropanoate (MNXM13749; chebi:141212), C4H5O3, charge -1, SMILES C[C@H](C=O)C(=O)[O-]

The same reaction in each source database:
- KEGG R11028: (S)-Methylmalonate semialdehyde <=> (R)-Methylmalonate semialdehyde
- MetaCyc RXN-14056: (R)-methylmalonate-semialdehyde <=> (S)-methylmalonate-semialdehyde
- ModelSEED rxn42938: M_R_Methylmalonate_semialdehyde = (S)-Methylmalonate semialdehyde
